# C5a-C5a:C1b+*-*+S2a:C2b+O5a-C2b+O5a
KEGG reaction class RC02955 (atom-type changes at the reaction centre, the different atoms and the matched atoms)

Substrate-product pairs:
p-Coumaroyl-CoA / p-Coumaroyl-diketide-CoA
Feruloyl-CoA / Feruloyl-diketide-CoA
3-Methylcrotonyl-CoA / 5-Methyl-3-oxo-4-hexenoyl-CoA

Reactions:
5-Methyl-3-oxo-4-hexenoyl-CoA + CoA <=> 3-Methylcrotonyl-CoA + Acetyl-CoA (R08095)
p-Coumaroyl-CoA + Malonyl-CoA <=> p-Coumaroyl-diketide-CoA + CoA + CO2 (R08805)
Feruloyl-CoA + Malonyl-CoA <=> Feruloyl-diketide-CoA + CoA + CO2 (R08806)

Pathways:
Pinene, camphor and geraniol degradation (rn00907)
Stilbenoid, diarylheptanoid and gingerol biosynthesis (rn00945)
Biosynthesis of secondary metabolites (rn01110)
Microbial metabolism in diverse environments (rn01120)

Orthologs:
acetyl-CoA acyltransferase [EC:2.3.1.16] (K00632)
phenylpropanoylacetyl-CoA synthase [EC:2.3.1.218] (K13233)
